Organism: Aethionema grandiflorum (Persian stone-cress)

Sub-pathway: malonyl-CoA from acetyl-CoA
Step 1 of 1: Acetyl-coenzyme A carboxylase carboxyl transferase subunit beta, chloroplastic, gene accD, UniProt A4QJK8, EC 2.1.3.15
  N(6)-carboxybiotinyl-L-lysyl-[protein] + acetyl-CoA = N(6)-biotinyl-L-lysyl-[protein] + malonyl-CoA [RHEA:54728]
  Cofactors: Zn(2+)
  Location: Plastid, chloroplast stroma
  Evidence for the pathway: by sequence model

Pathway: malonyl-CoA biosynthesis (lipid metabolism) in Aethionema grandiflorum (Persian stone-cress).
